1,1-diethyl-2-hydroxy-2-nitrosohydrazine
Cricetulus griseus, Comparative Toxicogenomics Database, MeSH C084012

Interactions in context:
- 1,1-diethyl-2-hydroxy-2-nitrosohydrazine inhibits the reaction [Cadmium binds to MT1 protein] (PMID 8924612)
- [Cadmium Chloride co-treated with 1,1-diethyl-2-hydroxy-2-nitrosohydrazine] results in decreased expression of MYC mRNA (PMID 8924612)
